Curated chemical-gene interactions, Comparative Toxicogenomics Database
Organism: organism not stated

Interactions in context:
- the compound binds to and results in increased activity of TLR2 protein (PMID 16299289)

Compound: 2,3-bis(palmitoyloxy)-2-propyl-N-palmitoyl-cysteinyl-seryl-seryl-asparaginyl-alanine (MeSH C038293)
